Candidate Homo sapiens genes, from OCR of the figure and alias matching: TNF, TLR5, MYD88, TLR3, IL32, SYK, TLR4, NOD2, CD14

Caption: Regulatory pathways governing IL-32 expression. (a) IL-32 expression in nonimmune cells is regulated by a variety of signaling cascades, including TNF-α, TLRs, and IL-1β. These activate NF-κB, which is a key regulator of IL-32 expression in gastric and corneal epithelial cells. In pancreatic periacinar myofibroblasts, TNF-α enhances IL-32α expression through activation of the NF-κB signaling cascade. In addition, TNF-α promotes IL-32 expression in fibroblast-like synoviocytes via the SYK/PKCδ/JNK axis, whereas in hepatoma cells, IL-32 transcription is positively upregulated by the MAPK cascade (ERK and p38) following palmitic acid stimulation. (b) The regulatory landscape in hematopoietic cells, including monocytes, T lymphocytes, and peripheral blood mononuclear cells (PBMCs). In this compartment, IL-32 expression is enhanced in CD14+ monocytes by the synergistic action of TNF-α and IFN-α, which activate NF-κB and STAT, respectively, while NOD2 and TLR4 signaling induce IL-32 and IL-32γ expression in monocytes and PBMCs, respectively. IL-32β expression in T cells is regulated by IL-2R signaling. IL-32 in a pale green box indicates naïve IL-32
Paper: Interleukin-32: a Pandora’s box in human immunodeficiency virus infection. Abualgasim Elgaili Abdalla, et al. Front Immunol. 2025 Nov 26;16(NA). PMC12689581, F1
Pathway figure: Regulatory pathways governing IL-32 expression
